PREX2, phosphatidylinositol-3,4,5-trisphosphate-dependent Rac exchange factor 2 (Macaca mulatta)

Lipid-related gene in the LIPID MAPS Proteome Database (LMP014686). Gene ID 705243.

Alternate names: phosphatidylinositol-3,4,5-trisphosphate-dependent Rac exchange factor 2;
Map Location: chromosome:8